SWT1 (SGD:S000005692)
GO-CAM causal activity model. Organism: Saccharomyces cerevisiae S288C.

Annotated activities:
- SWT1 has RNA endonuclease activity [PMID 19127978]
- SWT1 acts in nuclear mRNA surveillance of mRNP export [PMID 19127978]
Other statements:
- SWT1 (located in cytoplasm) [PMID 19127978]
- SWT1 (located in nucleus) [PMID 19127978]